MNXR200531: sortase A

Reaction: a branched lipid II (MNXM1566650) + a protein with LPXTG motif (MNXM21344) + H2O (WATER) = a remnant peptide (MNXM1566658) + an isopeptide linked protein lipid II (MNXM1566664)
Not balanced or not checked.
EC numbers: 3.4.22.70 (sortase A)

The same reaction in each source database:
- MetaCyc RXN-24089: a protein with LPXTG motif + a branched lipid II + H2O => an isopeptide linked protein lipid II + a remnant peptide
